Operon: secMA-mutT
Species: Escherichia coli K-12 MG1655
Database: RegulonDB 14.5
Location: 107705-111433, forward strand
Promoter sequences: the transcription start is the capital letter

Genes in order:
1. secM (b0097): SecA translation regulator
2. secA (b0098): protein translocation ATPase
3. mutT (b0099): 8-oxo-dGTP diphosphatase

Transcription units:
- secM, secA, mutT. Strong evidence, PMID 1833384.
